AHI1-HAP1 complex
Homo sapiens, CORUM

Functions: brain development; cilium assembly
Cell line: HEK293T cells
Purification: two hybrid; coimmunoprecipitation
Reference: PMID 23532844

Subunits (2):
- HAP1 (huntingtin associated protein 1): Huntingtin-associated protein 1
- AHI1 (Abelson helper integration site 1): Jouberin
